Type: protein
Organism: Homo sapiens

Targets:
[this protein] destabilizes LRRK2 by ubiquitination. PMID 35266954
[this protein] destabilizes SPAG5 by ubiquitination at Lys409. PMID 26748699

Regulator: MID2
Identifier: Q9UJV3
Protein name: E3 ubiquitin-protein ligase MID2